Curated chemical-gene interactions, Comparative Toxicogenomics Database
Organism: Mus musculus

The compound binds to protein:
- Cnr1 (PMID 12243867)

Interactions in context:
- butyl phosphorotrithioate inhibits the reaction [the compound binds to CNR1 protein] (PMID 12243867)
- chlorpyrifos-methyl inhibits the reaction [the compound binds to CNR1 protein] (PMID 12243867)
- diazoxon inhibits the reaction [the compound binds to CNR1 protein] (PMID 12243867)
- Dichlorvos inhibits the reaction [the compound binds to CNR1 protein] (PMID 12243867)
- O,O-diethyl O-3,5,6-trichloro-2-pyridyl phosphate inhibits the reaction [the compound binds to CNR1 protein] (PMID 12243867)
- Paraoxon inhibits the reaction [the compound binds to CNR1 protein] (PMID 12243867)

Compound: CP 55244 (MeSH C065365)
